Some proposed mechanisms of aging involving xanthine oxidoreductase (XOR) and its products
Pro-Aging Effects of Xanthine Oxidoreductase Products. Maria Giulia Battelli, et al. Antioxidants (Basel). 2020 Sep;9(9):839. PMC7555004, F3

Some proposed mechanisms of aging involving xanthine oxidoreductase (XOR) and its products. Uric acid (UA) and reactive oxygen species (ROS) can play a role in the downregulation of AMP-activated protein kinase/sirtuin-1 (AMPK/SIRT1) levels and in the upregulation of the mTOR and insulin/insulin-like growth factor (IGF) pathways. Nitric oxide (NO) produced by XOR nitrite reductase activity can inhibit cell proliferation, activating p21Waf1/Cip1 signaling and increasing the cyclin-dependent kinase 1 (CDK1) protein level. In addition, XOR-derived ROS can activate the ataxia telangiectasia mutated (ATM) enzyme, which upregulates p53, and causes IL1β release, as well as NLRP3 inflammasome activation and inflamm-aging. Pro-aging effects of XOR can be reduced by some pharmacological agents that inhibit the mTOR pathway (e.g., rapamycin) or interfere with XOR activity (e.g., resveratrol, metformin and spermine), as described in the text.

Text mining of the figure suggests these Homo sapiens genes: SIRT1, MTOR, CDK1, ATM, IL1B, NLRP3
